SynGO synapse annotation of Wls
Organism: Rattus norvegicus
Type: Gene Ontology causal activity model
Rationale: The paper uses immunogold-silver detection to study the subcellular localization of WLS in noradrenergic locus coeruleus neurons. Wls is a multi-pass transmembrane glycoprotein essential for Wnt cell signaling. Figure 3 shows silver deposits in somatodendritic processes apposing a presynaptic, vesicle-filled terminal. Some deposits are associated with the plasma membrane. Since that a clear association with sub cellular organelles is not seen or mentioned, and the membrane association is not directly at the postsynaptic membrane, one can (only) use the above-mentioned data to demonstrate a post-synaptic localization of Wls.. Experimental description: 'Twelve adult male Sprague-Dawley rats (Harlan Sprague Dawley Inc., Indianapolis, IN, USA; 250-270g) housed two to three to a cage (20°C, 12-h light, 12-h dark cycle lights on 0700) were used in this study.'
Gene products: Wls

Annotated activities:
1. activity of Wls [PMID 24333843]
   occurs in: postsynapse (part of cell-cell signaling via exosome (part of pons)) [PMID 24333843]